# Protein O-mannosyltransferase(Pmt3p/Pmt5p)
Organism: Saccharomyces cerevisiae S288C
Source: CYC2008 curated catalogue

Subunits:
- PMT3
- PMT5

Method: Affinity Capture-Western
References: PMID 12551906